Particulate Matter (part 6 of 7)
Danio rerio, Comparative Toxicogenomics Database, MeSH D052638

- [Vehicle Emissions results in increased abundance of Particulate Matter] which results in decreased expression of RNF182 mRNA (PMID 34057650)
- [Vehicle Emissions results in increased abundance of Particulate Matter] which results in increased expression of RNF214 protein (PMID 34057650)
- [Vehicle Emissions results in increased abundance of Particulate Matter] which results in decreased expression of ROM1A mRNA (PMID 34057650)
- [Vehicle Emissions results in increased abundance of Particulate Matter] which results in decreased expression of ROM1B mRNA (PMID 34057650)
- [Vehicle Emissions results in increased abundance of Particulate Matter] which results in decreased expression of RORCA mRNA (PMID 34057650)
- [Vehicle Emissions results in increased abundance of Particulate Matter] which results in decreased expression of RORCB mRNA (PMID 34057650)
- [Vehicle Emissions results in increased abundance of Particulate Matter] which results in decreased expression of RPE protein (PMID 34057650)
- [Vehicle Emissions results in increased abundance of Particulate Matter] which results in decreased expression of RPE65A protein (PMID 34057650)
- [Vehicle Emissions results in increased abundance of Particulate Matter] which results in decreased expression of RPL14 mRNA (PMID 36371460)
- [Vehicle Emissions results in increased abundance of Particulate Matter] which results in decreased expression of RPL22 mRNA (PMID 36371460)
- [Vehicle Emissions results in increased abundance of Particulate Matter] which results in decreased expression of RPL23 mRNA (PMID 36371460)
- [Vehicle Emissions results in increased abundance of Particulate Matter] which results in decreased expression of RPL23A mRNA (PMID 36371460)
- [Vehicle Emissions results in increased abundance of Particulate Matter] which results in decreased expression of RPL24 mRNA (PMID 36371460)
- [Vehicle Emissions results in increased abundance of Particulate Matter] which results in decreased expression of RPL27 mRNA (PMID 36371460)
- [Vehicle Emissions results in increased abundance of Particulate Matter] which results in decreased expression of RPL28 mRNA (PMID 36371460)
- [Vehicle Emissions results in increased abundance of Particulate Matter] which results in decreased expression of RPL29 mRNA (PMID 36371460)
- [Vehicle Emissions results in increased abundance of Particulate Matter] which results in decreased expression of RPL30 mRNA (PMID 36371460)
- [Vehicle Emissions results in increased abundance of Particulate Matter] which results in decreased expression of RPL30 protein (PMID 34057650)
- [Vehicle Emissions results in increased abundance of Particulate Matter] which results in decreased expression of RPL31 mRNA (PMID 36371460)
- [Vehicle Emissions results in increased abundance of Particulate Matter] which results in decreased expression of RPL32 mRNA (PMID 36371460)
- [Vehicle Emissions results in increased abundance of Particulate Matter] which results in decreased expression of RPL34 mRNA (PMID 36371460)
- [Vehicle Emissions results in increased abundance of Particulate Matter] which results in decreased expression of RPL35 mRNA (PMID 36371460)
- [Vehicle Emissions results in increased abundance of Particulate Matter] which results in decreased expression of RPL35A mRNA (PMID 36371460)
- [Vehicle Emissions results in increased abundance of Particulate Matter] which results in decreased expression of RPL36 mRNA (PMID 36371460)
- [Vehicle Emissions results in increased abundance of Particulate Matter] which results in decreased expression of RPL36A mRNA (PMID 36371460)
- [Vehicle Emissions results in increased abundance of Particulate Matter] which results in decreased expression of RPL38 mRNA (PMID 36371460)
- [Vehicle Emissions results in increased abundance of Particulate Matter] which results in decreased expression of RPL39 mRNA (PMID 36371460)
- [Vehicle Emissions results in increased abundance of Particulate Matter] which results in decreased expression of RPLP1 mRNA (PMID 36371460)
- [Vehicle Emissions results in increased abundance of Particulate Matter] which results in decreased expression of RPLP2 mRNA (PMID 36371460)
- [Vehicle Emissions results in increased abundance of Particulate Matter] which results in decreased expression of RPLP2B mRNA (PMID 36371460)
- [Vehicle Emissions results in increased abundance of Particulate Matter] which results in decreased expression of RPRD2B protein (PMID 34057650)
- [Vehicle Emissions results in increased abundance of Particulate Matter] which results in decreased expression of RPS12 mRNA (PMID 36371460)
- [Vehicle Emissions results in increased abundance of Particulate Matter] which results in decreased expression of RPS13 mRNA (PMID 36371460)
- [Vehicle Emissions results in increased abundance of Particulate Matter] which results in decreased expression of RPS14 mRNA (PMID 36371460)
- [Vehicle Emissions results in increased abundance of Particulate Matter] which results in decreased expression of RPS15 mRNA (PMID 36371460)
- [Vehicle Emissions results in increased abundance of Particulate Matter] which results in decreased expression of RPS15A mRNA (PMID 36371460)
- [Vehicle Emissions results in increased abundance of Particulate Matter] which results in decreased expression of RPS16 mRNA (PMID 36371460)
- [Vehicle Emissions results in increased abundance of Particulate Matter] which results in decreased expression of RPS17 mRNA (PMID 36371460)
- [Vehicle Emissions results in increased abundance of Particulate Matter] which results in decreased expression of RPS18 mRNA (PMID 36371460)
- [Vehicle Emissions results in increased abundance of Particulate Matter] which results in decreased expression of RPS19 mRNA (PMID 36371460)
- [Vehicle Emissions results in increased abundance of Particulate Matter] which results in decreased expression of RPS21 mRNA (PMID 36371460)
- [Vehicle Emissions results in increased abundance of Particulate Matter] which results in decreased expression of RPS23 mRNA (PMID 36371460)
- [Vehicle Emissions results in increased abundance of Particulate Matter] which results in decreased expression of RPS25 mRNA (PMID 36371460)
- [Vehicle Emissions results in increased abundance of Particulate Matter] which results in decreased expression of RPS26 mRNA (PMID 36371460)
- [Vehicle Emissions results in increased abundance of Particulate Matter] which results in decreased expression of RPS26L mRNA (PMID 36371460)
- [Vehicle Emissions results in increased abundance of Particulate Matter] which results in decreased expression of RPS27.1 mRNA (PMID 36371460)
- [Vehicle Emissions results in increased abundance of Particulate Matter] which results in decreased expression of RPS27.2 mRNA (PMID 36371460)
- [Vehicle Emissions results in increased abundance of Particulate Matter] which results in decreased expression of RPS28 mRNA (PMID 36371460)
- [Vehicle Emissions results in increased abundance of Particulate Matter] which results in decreased expression of RPS29 mRNA (PMID 36371460)
- [Vehicle Emissions results in increased abundance of Particulate Matter] which results in decreased expression of RS1B protein (PMID 34057650)
- 2-methyl-2H-pyrazole-3-carboxylic acid (2-methyl-4-o-tolylazophenyl)amide inhibits the reaction [Particulate Matter analog results in decreased expression of RSPO2 mRNA] (PMID 27216425)
- Chir 99021 inhibits the reaction [Particulate Matter analog results in decreased expression of RSPO2 mRNA] (PMID 27216425)
- [Vehicle Emissions results in increased abundance of Particulate Matter] which results in decreased expression of RTBDN protein (PMID 34057650)
- [Vehicle Emissions results in increased abundance of Particulate Matter] which results in decreased expression of RXFP2B mRNA (PMID 34057650)
- [Vehicle Emissions results in increased abundance of Particulate Matter] which results in increased expression of S100A10B mRNA (PMID 34057650)
- [Vehicle Emissions results in increased abundance of Particulate Matter] which results in decreased expression of S100A11 protein (PMID 34057650)
- [Vehicle Emissions results in increased abundance of Particulate Matter] which results in increased expression of S100A11 mRNA (PMID 36371460)
- [Vehicle Emissions results in increased abundance of Particulate Matter] which results in increased expression of S100Z mRNA (PMID 34057650)
- [Vehicle Emissions results in increased abundance of Particulate Matter] which results in decreased expression of SAGA mRNA (PMID 34057650)
- [Vehicle Emissions results in increased abundance of Particulate Matter] which results in decreased expression of SAGA protein (PMID 34057650)
- [Vehicle Emissions results in increased abundance of Particulate Matter] which results in decreased expression of SAGB mRNA (PMID 34057650)
- [Vehicle Emissions results in increased abundance of Particulate Matter] which results in decreased expression of SAGB protein (PMID 34057650)
- [Vehicle Emissions results in increased abundance of Particulate Matter] which results in decreased expression of SAMD7 mRNA (PMID 34057650)
- [Vehicle Emissions results in increased abundance of Particulate Matter] which results in decreased expression of SAP30BP protein (PMID 34057650)
- [Vehicle Emissions results in increased abundance of Particulate Matter] which results in decreased expression of SCEL protein (PMID 34057650)
- [Vehicle Emissions results in increased abundance of Particulate Matter] which results in increased expression of SCEL mRNA (PMID 34057650)
- [Vehicle Emissions results in increased abundance of Particulate Matter] which results in increased expression of SCINLA mRNA (PMID 34057650, 36371460)
- [Air Pollutants results in increased abundance of Particulate Matter] which results in decreased expression of SCN5LAB mRNA (PMID 37418944)
- [Vehicle Emissions results in increased abundance of Particulate Matter] which results in increased expression of SCPP9 mRNA (PMID 34057650)
- [Vehicle Emissions results in increased abundance of Particulate Matter] which results in increased expression of SDR42E1 mRNA (PMID 34057650)
- [Vehicle Emissions results in increased abundance of Particulate Matter] which results in increased expression of SEBOX mRNA (PMID 34057650)
- [Vehicle Emissions results in increased abundance of Particulate Matter] which results in decreased expression of SEC23IP protein (PMID 34057650)
- [Vehicle Emissions results in increased abundance of Particulate Matter] which results in decreased expression of SEC61G mRNA (PMID 36371460)
- [Vehicle Emissions results in increased abundance of Particulate Matter] which results in decreased expression of SEL1L protein (PMID 34057650)
- [Vehicle Emissions results in increased abundance of Particulate Matter] which results in increased expression of SELE mRNA (PMID 34057650)
- [Vehicle Emissions results in increased abundance of Particulate Matter] which results in increased expression of SELENOW2B mRNA (PMID 34057650)
- [Vehicle Emissions results in increased abundance of Particulate Matter] which results in decreased expression of SEPHS1 protein (PMID 34057650)
- [Vehicle Emissions results in increased abundance of Particulate Matter] which results in decreased expression of SEPT8B protein (PMID 34057650)
- [Vehicle Emissions results in increased abundance of Particulate Matter] which results in decreased expression of SEPTIN8B mRNA (PMID 36371460)
- [Vehicle Emissions results in increased abundance of Particulate Matter] which results in decreased expression of SERPINA1 mRNA (PMID 36371460)
- [Vehicle Emissions results in increased abundance of Particulate Matter] which results in decreased expression of SERPINA1L mRNA (PMID 34057650)
- [Vehicle Emissions results in increased abundance of Particulate Matter] which results in decreased expression of SERPINB1 protein (PMID 34057650)
- [Vehicle Emissions results in increased abundance of Particulate Matter] which results in increased expression of SFT2D2A mRNA (PMID 34057650)
- [Vehicle Emissions results in increased abundance of Particulate Matter] which results in decreased expression of SH3BGRL2 protein (PMID 34057650)
- [Vehicle Emissions results in increased abundance of Particulate Matter] which results in decreased expression of SHANK2B protein (PMID 34057650)
- [Vehicle Emissions results in increased abundance of Particulate Matter] which results in decreased expression of SHC2 mRNA (PMID 34057650)
- [Air Pollutants results in increased abundance of Particulate Matter] which results in decreased expression of SHHA mRNA (PMID 34678400)
- [Vehicle Emissions results in increased abundance of Particulate Matter] which results in decreased expression of SI protein (PMID 34057650)
- [Vehicle Emissions results in increased abundance of Particulate Matter] which results in increased expression of SIRT3 protein (PMID 34057650)
- [Vehicle Emissions results in increased abundance of Particulate Matter] which results in decreased expression of SLC12A5 protein (PMID 34057650)
- [Vehicle Emissions results in increased abundance of Particulate Matter] which results in decreased expression of SLC13A2 mRNA (PMID 34057650)
- [Vehicle Emissions results in increased abundance of Particulate Matter] which results in increased expression of SLC14A2 mRNA (PMID 34057650)
- [Vehicle Emissions results in increased abundance of Particulate Matter] which results in increased expression of SLC15A1B mRNA (PMID 34057650)
- [Vehicle Emissions results in increased abundance of Particulate Matter] which results in increased expression of SLC16A12B mRNA (PMID 34057650)
- [Vehicle Emissions results in increased abundance of Particulate Matter] which results in decreased expression of SLC1A7A mRNA (PMID 34057650)
- [Vehicle Emissions results in increased abundance of Particulate Matter] which results in increased expression of SLC1A8B mRNA (PMID 34057650)
- [Vehicle Emissions results in increased abundance of Particulate Matter] which results in increased expression of SLC25A15A mRNA (PMID 34057650)
- [Vehicle Emissions results in increased abundance of Particulate Matter] which results in increased expression of SLC25A33 mRNA (PMID 34057650)
- [Vehicle Emissions results in increased abundance of Particulate Matter] which results in increased expression of SLC25A34 mRNA (PMID 34057650)
- [Vehicle Emissions results in increased abundance of Particulate Matter] which results in decreased expression of SLC25A3A mRNA (PMID 34057650)
- [Vehicle Emissions results in increased abundance of Particulate Matter] which results in increased expression of SLC25A4 protein (PMID 34057650)
- [Vehicle Emissions results in increased abundance of Particulate Matter] which results in increased expression of SLC25A43 mRNA (PMID 34057650)
- [Vehicle Emissions results in increased abundance of Particulate Matter] which results in increased expression of SLC25A47A mRNA (PMID 34057650)
- [Vehicle Emissions results in increased abundance of Particulate Matter] which results in increased expression of SLC25A48 mRNA (PMID 34057650)
- [Vehicle Emissions results in increased abundance of Particulate Matter] which results in increased expression of SLC27A2A protein (PMID 34057650)
- [Vehicle Emissions results in increased abundance of Particulate Matter] which results in increased expression of SLC35D1B mRNA (PMID 34057650)
- [Vehicle Emissions results in increased abundance of Particulate Matter] which results in decreased expression of SLC3A2A mRNA (PMID 36371460)
- [Vehicle Emissions results in increased abundance of Particulate Matter] which results in decreased expression of SLC43A3A mRNA (PMID 34057650)
- [Vehicle Emissions results in increased abundance of Particulate Matter] which results in increased expression of SLC51A mRNA (PMID 34057650)
- [Vehicle Emissions results in increased abundance of Particulate Matter] which results in decreased expression of SLC5A8L mRNA (PMID 34057650)
- [Vehicle Emissions results in increased abundance of Particulate Matter] which results in increased expression of SLC6A11A mRNA (PMID 34057650)
- [Vehicle Emissions results in increased abundance of Particulate Matter] which results in decreased expression of SLC6A11B mRNA (PMID 36371460)
- [Vehicle Emissions results in increased abundance of Particulate Matter] which results in decreased expression of SLC6A1A protein (PMID 34057650)
- [Vehicle Emissions results in increased abundance of Particulate Matter] which results in decreased expression of SLC6A1B mRNA (PMID 36371460)
- [Air Pollutants results in increased abundance of Particulate Matter] which results in decreased expression of SLC6A3 mRNA (PMID 34678400)
- [Vehicle Emissions results in increased abundance of Particulate Matter] which results in decreased expression of SLC7A10B mRNA (PMID 36371460)
- [Vehicle Emissions results in increased abundance of Particulate Matter] which results in increased expression of SLC9A2 mRNA (PMID 34057650)
- [Vehicle Emissions results in increased abundance of Particulate Matter] which results in decreased expression of SMAD2 protein (PMID 34057650)
- [Vehicle Emissions results in increased abundance of Particulate Matter] which results in decreased expression of SMARCD3A protein (PMID 34057650)
- [Vehicle Emissions results in increased abundance of Particulate Matter] which results in increased expression of SMPD2A protein (PMID 34057650)
- [Vehicle Emissions results in increased abundance of Particulate Matter] which results in decreased expression of SMTNB protein (PMID 34057650)
- [Vehicle Emissions results in increased abundance of Particulate Matter] which results in decreased expression of SNCB mRNA (PMID 36371460)
- [Vehicle Emissions results in increased abundance of Particulate Matter] which results in decreased expression of SNCGA mRNA (PMID 36371460)
- [Vehicle Emissions results in increased abundance of Particulate Matter] which results in decreased expression of SNCGA protein (PMID 34057650)
- [Vehicle Emissions results in increased abundance of Particulate Matter] which results in increased expression of SNX10A mRNA (PMID 34057650)
- [Vehicle Emissions results in increased abundance of Particulate Matter] which results in decreased expression of SNX19A mRNA (PMID 34057650)
- [Air Pollutants results in increased abundance of Particulate Matter] which results in decreased expression of SOD1 mRNA (PMID 38590343)
- Resveratrol inhibits the reaction [Particulate Matter results in increased expression of SOD1 mRNA] (PMID 32376357)
- Resveratrol inhibits the reaction [Particulate Matter results in increased expression of SOD1 protein] (PMID 32376357)
- Resveratrol inhibits the reaction [Particulate Matter results in increased expression of SOD2 mRNA] (PMID 32376357)
- Resveratrol inhibits the reaction [Particulate Matter results in increased expression of SOD2 protein] (PMID 32376357)
- [Vehicle Emissions results in increased abundance of Particulate Matter] which results in decreased expression of SOUL3 protein (PMID 34057650)
- [Vehicle Emissions results in increased abundance of Particulate Matter] which results in increased expression of SOX19B mRNA (PMID 34057650)
- [Air Pollutants results in increased abundance of Particulate Matter] which results in decreased expression of SOX2 mRNA (PMID 34678400)
- 2-methyl-2H-pyrazole-3-carboxylic acid (2-methyl-4-o-tolylazophenyl)amide inhibits the reaction [Particulate Matter analog results in decreased expression of SOX9B mRNA] (PMID 27216425)
- Chir 99021 inhibits the reaction [Particulate Matter analog results in decreased expression of SOX9B mRNA] (PMID 27216425)
- Resveratrol inhibits the reaction [Particulate Matter results in decreased expression of SOX9B mRNA] (PMID 32376357)
- [Vehicle Emissions results in increased abundance of Particulate Matter] which results in decreased expression of SOX9B mRNA (PMID 34057650)
- [Vehicle Emissions results in increased abundance of Particulate Matter] which results in increased expression of SPARC mRNA (PMID 36371460)
- [Vehicle Emissions results in increased abundance of Particulate Matter] which results in decreased expression of SPTAN1 protein (PMID 34057650)
- [Vehicle Emissions results in increased abundance of Particulate Matter] which results in increased expression of SQLEA mRNA (PMID 34057650)
- [Vehicle Emissions results in increased abundance of Particulate Matter] which results in increased expression of SQOR mRNA (PMID 34057650)
- [Vehicle Emissions results in increased abundance of Particulate Matter] which results in increased expression of SQOR protein (PMID 34057650)
- [Vehicle Emissions results in increased abundance of Particulate Matter] which results in increased expression of SQSTM1 mRNA (PMID 34057650)
- [Vehicle Emissions results in increased abundance of Particulate Matter] which results in increased expression of SRD5A2A mRNA (PMID 34057650)
- [Vehicle Emissions results in increased abundance of Particulate Matter] which results in decreased expression of SRFA protein (PMID 34057650)
- [Vehicle Emissions results in increased abundance of Particulate Matter] which results in increased expression of SRGN mRNA (PMID 36371460)
- [Vehicle Emissions results in increased abundance of Particulate Matter] which results in decreased expression of SRSF5A protein (PMID 34057650)
- [Vehicle Emissions results in increased abundance of Particulate Matter] which results in increased expression of SST1.1 mRNA (PMID 36371460)
- [Vehicle Emissions results in increased abundance of Particulate Matter] which results in decreased expression of STAR mRNA (PMID 36371460)
- [Vehicle Emissions results in increased abundance of Particulate Matter] which results in increased expression of STAT1B mRNA (PMID 34057650)
- [Vehicle Emissions results in increased abundance of Particulate Matter] which results in increased expression of STEEP1 protein (PMID 34057650)
- [Vehicle Emissions results in increased abundance of Particulate Matter] which results in increased expression of STK17AL mRNA (PMID 34057650)
- [Vehicle Emissions results in increased abundance of Particulate Matter] which results in increased expression of STK35 mRNA (PMID 34057650)
- [Vehicle Emissions results in increased abundance of Particulate Matter] which results in increased expression of STX11B.1 mRNA (PMID 34057650)
- [Vehicle Emissions results in increased abundance of Particulate Matter] which results in decreased expression of SUB1A protein (PMID 34057650)
- [Vehicle Emissions results in increased abundance of Particulate Matter] which results in decreased expression of SUB1B protein (PMID 34057650)
- [Vehicle Emissions results in increased abundance of Particulate Matter] which results in decreased expression of SUGT1 protein (PMID 34057650)
- [Vehicle Emissions results in increased abundance of Particulate Matter] which results in decreased expression of SULT1ST2 protein (PMID 34057650)
- [Vehicle Emissions results in increased abundance of Particulate Matter] which results in decreased expression of SULT1ST6 protein (PMID 34057650)
- [Vehicle Emissions results in increased abundance of Particulate Matter] which results in decreased expression of SULT2ST2 protein (PMID 34057650)
- [Vehicle Emissions results in increased abundance of Particulate Matter] which results in increased expression of SULT2ST3 mRNA (PMID 34057650)
- [Vehicle Emissions results in increased abundance of Particulate Matter] which results in increased expression of SULT6B1 mRNA (PMID 34057650, 36371460)
- [Vehicle Emissions results in increased abundance of Particulate Matter] which results in increased expression of SULT6B1 protein (PMID 34057650)
- [Vehicle Emissions results in increased abundance of Particulate Matter] which results in decreased expression of SUPT4H1 protein (PMID 34057650)
- [Vehicle Emissions results in increased abundance of Particulate Matter] which results in decreased expression of SVILA protein (PMID 34057650)
- [Vehicle Emissions results in increased abundance of Particulate Matter] which results in increased expression of SXPH mRNA (PMID 34057650)
- [Vehicle Emissions results in increased abundance of Particulate Matter] which results in increased expression of SYCN.2 mRNA (PMID 36371460)
- [Air Pollutants results in increased abundance of Particulate Matter] which results in decreased expression of SYN2A mRNA (PMID 34678400)
- [Vehicle Emissions results in increased abundance of Particulate Matter] which results in decreased expression of SYNM protein (PMID 34057650)
- [Vehicle Emissions results in increased abundance of Particulate Matter] which results in decreased expression of SYNRG protein (PMID 34057650)
- [Vehicle Emissions results in increased abundance of Particulate Matter] which results in increased expression of SYT7B mRNA (PMID 34057650)
- [Vehicle Emissions results in increased abundance of Particulate Matter] which results in decreased expression of TAGLN3A protein (PMID 34057650)
- [Vehicle Emissions results in increased abundance of Particulate Matter] which results in increased expression of TAT mRNA (PMID 34057650)
- [Vehicle Emissions results in increased abundance of Particulate Matter] which results in increased expression of TATDN1 mRNA (PMID 34057650)
- [Vehicle Emissions results in increased abundance of Particulate Matter] which results in decreased expression of TBL1XR1A protein (PMID 34057650)
- [Vehicle Emissions results in increased abundance of Particulate Matter] which results in decreased expression of TBL3 protein (PMID 34057650)
- [Air Pollutants results in increased abundance of Particulate Matter] which results in increased expression of TBX20 mRNA (PMID 37418944)
- [Vehicle Emissions results in increased abundance of Particulate Matter] which results in decreased expression of TCF7L2 protein (PMID 34057650)
- [Vehicle Emissions results in increased abundance of Particulate Matter] which results in decreased expression of TCIMA mRNA (PMID 34057650)
- [Vehicle Emissions results in increased abundance of Particulate Matter] which results in decreased expression of TCNBA mRNA (PMID 36371460)
